N(6)-carboxybiotinyl-L-lysyl-[protein] + propanoyl-CoA = methylmalonyl-CoA + N(6)-biotinyl-L-lysyl-[protein]
Rhea reaction RHEA:66612

Left side:
- N(6)-carboxybiotinyl-L-lysyl-[protein]: GENERIC:10506; reactive part carboxybiotinyl-L-lysine residue (CHEBI:83145)
- propanoyl-CoA [propionyl-CoA(4−)]: CHEBI:57392; formula C24H36N7O17P3S, charge -4; SMILES CCC(=O)SCCNC(=O)CCNC(=O)[C@H](O)C(C)(C)COP(=O)([O-])OP(=O)([O-])OC[C@H]1O[C@@H](n2cnc3c(N)ncnc32)[C@H](O)[C@@H]1OP(=O)([O-])[O-]
Right side:
- methylmalonyl-CoA [methylmalonyl-CoA(5−)]: CHEBI:59916; formula C25H35N7O19P3S, charge -5; SMILES CC(C(=O)[O-])C(=O)SCCNC(=O)CCNC(=O)[C@H](O)C(C)(C)COP(=O)([O-])OP(=O)([O-])OC[C@H]1O[C@@H](n2cnc3c(N)ncnc32)[C@H](O)[C@@H]1OP(=O)([O-])[O-]
- N(6)-biotinyl-L-lysyl-[protein]: GENERIC:10505; reactive part N(6)-biotinyl-L-lysine residue (CHEBI:83144)
Reaction SMILES (left to right): *N[C@@H](CCCCNC(=O)CCCC[C@@H]1SC[C@]2([H])N(C(=O)[O-])C(=O)N[C@]12[H])C(*)=O.CCC(=O)SCCNC(=O)CCNC(=O)[C@H](O)C(C)(C)COP(=O)([O-])OP(=O)([O-])OC[C@H]1O[C@@H](N2C=NC3=C2N=CN=C3N)[C@H](O)[C@@H]1OP(=O)([O-])[O-]>>CC(C(=O)[O-])C(=O)SCCNC(=O)CCNC(=O)[C@H](O)C(C)(C)COP(=O)([O-])OP(=O)([O-])OC[C@H]1O[C@@H](N2C=NC3=C2N=CN=C3N)[C@H](O)[C@@H]1OP(=O)([O-])[O-].*N[C@@H](CCCCNC(=O)CCCC[C@@H]1SC[C@]2([H])NC(=O)N[C@]12[H])C(*)=O
Status: approved, chemically balanced.

Enzymes curated in Swiss-Prot (6 proteins, 4 organisms):
- Mycobacterium tuberculosis (strain ATCC 25618 / H37Rv): accD6, Biotin-dependent acetyl-/propionyl-coenzyme A carboxylase beta6 subunit (P9WQH5; physiological direction left-to-right; experimental; PMID:17114269); accD5, Biotin-dependent acetyl-/propionyl-coenzyme A carboxylase beta5 subunit (P9WQH7; physiological direction left-to-right; experimental; PMID:16354663, PMID:16385038, PMID:28222482)
- Mycobacterium bovis (strain ATCC BAA-935 / AF2122/97): accD6, Biotin-dependent acetyl-/propionyl-coenzyme A carboxylase beta6 subunit (P63408; physiological direction left-to-right; by similarity)
- Mycobacterium leprae (strain TN): accD5, Biotin-dependent acetyl-/propionyl-coenzyme A carboxylase beta5 subunit (P53002; physiological direction left-to-right; by similarity)
- Mycobacterium tuberculosis (strain CDC 1551 / Oshkosh): accD6, Biotin-dependent acetyl-/propionyl-coenzyme A carboxylase beta6 subunit (P9WQH4; physiological direction left-to-right; by similarity); accD5, Biotin-dependent acetyl-/propionyl-coenzyme A carboxylase beta5 subunit (P9WQH6; physiological direction left-to-right; by similarity)

Literature: PMID:16354663, PMID:16385038
